PORCN
Organism: Homo sapiens
Protein name: Protein-serine O-palmitoleoyltransferase porcupine

Receptors in cell-cell communication lists:
- WNT1 (Proto-oncogene Wnt-1): listed by OmniPath ligrecextra; stimulation; PMID 10866835
- WNT10A (Protein Wnt-10a): listed by OmniPath ligrecextra; stimulation
- WNT10B (Protein Wnt-10b): listed by OmniPath ligrecextra; stimulation
- WNT16 (Protein Wnt-16): listed by OmniPath ligrecextra; stimulation
- WNT2 (Protein Wnt-2): listed by OmniPath ligrecextra; stimulation
- WNT2B (Protein Wnt-2b): listed by OmniPath ligrecextra; stimulation
- WNT3 (Proto-oncogene Wnt-3): listed by OmniPath ligrecextra; stimulation
- WNT3A (Protein Wnt-3a): listed by OmniPath ligrecextra; stimulation; PMID 35831507, 10866835, 20826466
- WNT4 (Protein Wnt-4): listed by OmniPath ligrecextra; stimulation; PMID 10866835
- WNT6 (Protein Wnt-6): listed by OmniPath ligrecextra; stimulation; PMID 10866835
- WNT7A (Protein Wnt-7a): listed by OmniPath ligrecextra; stimulation
- WNT7B (Protein Wnt-7b): listed by OmniPath ligrecextra; stimulation; PMID 10866835
- WNT8A (Protein Wnt-8a): listed by OmniPath ligrecextra; stimulation
- WNT8B (Protein Wnt-8b): listed by OmniPath ligrecextra; stimulation
- WNT9A (Protein Wnt-9a): listed by OmniPath ligrecextra; stimulation
- WNT9B (Protein Wnt-9b): listed by OmniPath ligrecextra; stimulation